Regulon: NrtR regulon
Organism: Arthrobacter sp. FB24
Source: RegPrecise 3
Regulator type: Transcription factor
Regulation mode: repressor
Size: 5 genes in 1 operons
Method: comparative genomics reconstruction; positions are relative to the first gene's start codon
Biological process: NAD biosynthesis
Effector: Adenosine diphosphate ribose
Regulator family: NrtR
Regulator locus tag: Arth_2561
Regulog: NrtR - Micrococcineae

Regulated operons:
- nrtR-nadA-nadB-nadC-sufS. Site: TTCTAGTCATGTTGACTATAA at -101 (score 5.9). Genes: nrtR (Arth_2561): Nudix-related transcriptional regulator NrtR; nadA (Arth_2560): Quinolinate synthetase (EC 4.1.99.-); nadB (Arth_2559): L-aspartate oxidase (EC 1.4.3.16); nadC (Arth_2558): Quinolinate phosphoribosyltransferase [decarboxylating] (EC 2.4.2.19); sufS (Arth_2557): Cysteine desulfurase (EC 2.8.1.7).
